Target: PAX4
Organism: Homo sapiens
Identifier: O43316
Protein name: Paired box protein Pax-4

Regulation collected from pathway and interaction resources:
ARX (Homeobox protein ARX) represses transcription of PAX4 [ExTRI, GOA, NTNU.Curated, TRRUST, DoRothEA confidence D; PMID 15930104, 23771350]
NEUROG3 (Neurogenin-3) induces transcription of PAX4 [ExTRI, KEGG, NTNU.Curated, TFactS; PMID 12837760, 14576336]
HNF1A (Hepatocyte nuclear factor 1-alpha) induces transcription of PAX4 [ExTRI, GEREDB, NTNU.Curated, TFactS; PMID 12837760]
MITF (Microphthalmia-associated transcription factor) represses transcription of PAX4 [ExTRI, NTNU.Curated; PMID 23610061]
REST (RE1-silencing transcription factor) represses transcription of PAX4 [ExTRI, NTNU.Curated; PMID 12829700]

Intercellular roles and location: intracellular